One subsystem of Published model iSS724, a genome-scale metabolic model of an organism that the file does not name: 1 reaction.
The model file names no subsystems; reactions are grouped by the subsystem or pathway that their identifiers have in BiGG, VMH, KEGG or MetaCyc, so a group may be only a fragment of its pathway.

1. 1-acylglycerol-3-phosphate O-acyltransferase
   AGL3P + 0.025 C140ACP + 0.165 C160ACP + 0.066 C161ACP + 0.099 C180ACP + 0.559 C181ACP + 0.005 C182ACP + 0.045 C201ACP + 0.018 C202ACP + 0.009 C203ACP + 0.008 C221ACP -> ACP + PA  (cytoplasm)

Subsystem: Cell Wall/Membrane/Envelope Metabolism